neryl diphosphate (cpd28738) in ModelSEED biochemistry

formula C10H17O7P2, charge 0, mass 311.188

Synonyms: neryl pyrophosphate

Formed in:
- Isopentenyldiphosphate + DMAPP + H2 <=> PPi + 2 H+ + neryl diphosphate (rxn28184)
Consumed in:
- 3 H+ + neryl diphosphate <=> PPi + neryl cation (rxn28180)